One lipid class (a kind of beta-D-galactosyl-(1->3)-N-acetyl-beta-D-galactosaminyl-(1->4)-(SO3)-3-beta-D-galactosyl-(1->4)-beta-D-glucosyl-(11')-ceramide(1-)), from SwissLipids.
SMILES: O[C@H]1[C@H](O[C@@H](O[C@@H]2[C@H]([C@H](O[C@@H]3[C@H](OS(=O)(=O)[O-])[C@H]([C@H](O[C@@H]4[C@H](O[C@@H](OC[C@@H]([C@@H](CCCCCCCCCCCCCCCCC)O)NC(=O)*)[C@@H]([C@H]4O)O)CO)O[C@@H]3CO)O)O[C@H](CO)[C@@H]2O)NC(C)=O)[C@@H]([C@H]1O)O)CO

This is Ganglioside SM1a(d20:0).